Pathway figure: Metabolic rewiring of cyanobacterial central metabolism with a synthetic acetate‐acetyl‐CoA/malonyl‐CoA (AAM) bypass for improved photosynthetic production of acetone from CO2
Paper: Metabolic rewiring of synthetic pyruvate dehydrogenase bypasses for acetone production in cyanobacteria. Hyun Jeong Lee, et al. Plant Biotechnol J. 2020 Sep;18(9):1860-1868. PMC7415776, F1
Text mining of the figure suggests these Homo sapiens genes: GIP, MAL, AIDA

Caption: Metabolic rewiring of cyanobacterial central metabolism with a synthetic acetate‐acetyl‐CoA/malonyl‐CoA (AAM) bypass for improved photosynthetic production of acetone from CO2. (a) Metabolic rewiring of heterologous acetate biosynthesis and assimilation pathway (an acetate‐acetyl‐CoA [AA]‐bypass). M‐module is composed of PPS, PPC, and methyl malonyl‐CoA carboxyltransferase (MMC), acetyl‐CoA and CO2 are inputs and the output is malonyl‐CoA (shown in yellow). The synthetic AA‐bypass in the central metabolism of the PAd (wild type with the heterologous pdc gene encoding for pyruvate decarboxylase and the Ald6 gene [Ad] encoding for acetate aldehyde dehydrogenase) and PAdAs (PAd with the acs* encoding for acetyl‐CoA synthaseL641P, [As]) is shown in red. The native metabolism is shown in grey. (b) Metabolic rewiring of the pyruvate dehydrogenase bypass and acetone‐producing pathway. To demonstrate the potential of AA‐bypass in increasing the acetyl‐CoA pool, the synthetic acetone pathway was reconstructed as either a AtAaD pathway (At, the atoB gene encoding for thiolase; Aa, the atoDA encoding for acetoacetyl‐CoA transferase; D, the adc gene encoding for acetoacetate decarboxylase) or as a NAaD pathway (N, the nphT7 gene encoding for thiolase/acetoacetyl‐CoA synthase; Aa, the atoDA encoding for acetoacetyl‐CoA transferase; D, the adc gene encoding for acetoacetate decarboxylase, as shown in blue). In addition, a synthetic pyruvate dehydrogenase bypass [an acetate‐acetyl‐CoA/malonyl‐CoA (AAM] bypass) was designed to enhance the availability of acetyl‐CoA for the AAM‐bypass. An artificial CO2 fixation reaction (Syn6) catalysed by MMC encoded by the codon‐optimized mmc gene from Propionibacterium freudenreichii is shown in green. Abbreviations: G3P, glyceraldehyde‐3‐phosphate; Mal, malate; ME, malic enzyme; OXA, oxaloacetate; PDH, pyruvate dehydrogenase complex; PPC, phosphoenolpyruvate carboxylase; PPS, phosphoenolpyruvate synthetase. The details for the strain construction are provided in Table .
